EC 6.1.1.17: glutamate--tRNA ligase (part 2 of 2)

Other names: glutamic acid translase; glutamyl-tRNA synthetase
Class: Ligases (EC 6.-.-.-) > Forming carbon-oxygen bonds (EC 6.1.-.-) > Ligases forming aminoacyl-tRNA and related compounds (EC 6.1.1.-)
Reaction catalysed:
- tRNA(Glu) + L-glutamate + ATP = L-glutamyl-tRNA(Glu) + AMP + diphosphate
Rhea reactions: tRNA(Glu) + L-glutamate + ATP = L-glutamyl-tRNA(Glu) + AMP + diphosphate (RHEA:23540)
Cofactors recorded on its proteins: Zn(2+) (174)

- Metallosphaera sedula (strain ATCC 51363 / DSM 5348 / JCM 9185 / NBRC 15509 / TH2): gltX (A4YIL8)
- Metamycoplasma arthritidis (strain 158L3-1) (Mycoplasma arthritidis): gltX (B3PN19)
- Methanobrevibacter smithii (strain ATCC 35061 / DSM 861 / OCM 144 / PS): gltX (A5UN79)
- Methanocaldococcus jannaschii (strain ATCC 43067 / DSM 2661 / JAL-1 / JCM 10045 / NBRC 100440) (Methanococcus jannaschii): gltX (Q58772)
- Methanocella arvoryzae (strain DSM 22066 / NBRC 105507 / MRE50): gltX (Q0W8L2)
- Methanococcoides burtonii (strain DSM 6242 / NBRC 107633 / OCM 468 / ACE-M): gltX (Q12TN7)
- Methanococcus aeolicus (strain ATCC BAA-1280 / DSM 17508 / OCM 812 / Nankai-3): gltX (A6UW15)
- Methanococcus maripaludis (strain C5 / ATCC BAA-1333): gltX (A4FXG8)
- Methanococcus maripaludis (strain C6 / ATCC BAA-1332): gltX (A9AAT7)
- Methanococcus maripaludis (strain C7 / ATCC BAA-1331): gltX (A6VFU7)
- Methanococcus maripaludis (strain DSM 14266 / JCM 13030 / NBRC 101832 / S2 / LL): gltX (Q6LYI0)
- Methanococcus vannielii (strain ATCC 35089 / DSM 1224 / JCM 13029 / OCM 148 / SB): gltX (A6UP25)
- Methanocorpusculum labreanum (strain ATCC 43576 / DSM 4855 / Z): gltX (A2SRG2)
- Methanoculleus marisnigri (strain ATCC 35101 / DSM 1498 / JR1): gltX (A3CWJ3)
- Methanopyrus kandleri (strain AV19 / DSM 6324 / JCM 9639 / NBRC 100938): gltX (Q8TXB7)
- Methanoregula boonei (strain DSM 21154 / JCM 14090 / 6A8): gltX (A7IAG1)
- Methanosarcina acetivorans (strain ATCC 35395 / DSM 2834 / JCM 12185 / C2A): gltX (Q8TT52)
- Methanosarcina barkeri (strain Fusaro / DSM 804): gltX (Q46CG5)
- Methanosarcina mazei (strain ATCC BAA-159 / DSM 3647 / Goe1 / Go1 / JCM 11833 / OCM 88) (Methanosarcina frisia): gltX (Q8PW52)
- Methanosphaera stadtmanae (strain ATCC 43021 / DSM 3091 / JCM 11832 / MCB-3): gltX (Q2NFU2)
- Methanospirillum hungatei JF-1 (strain ATCC 27890 / DSM 864 / NBRC 100397 / JF-1): gltX (Q2FTH6)
- Methanothermobacter marburgensis (strain ATCC BAA-927 / DSM 2133 / JCM 14651 / NBRC 100331 / OCM 82 / Marburg) (Methanobacterium thermoautotrophicum): gltX (Q50543)
- Methanothermobacter thermautotrophicus (strain ATCC 29096 / DSM 1053 / JCM 10044 / NBRC 100330 / Delta H) (Methanobacterium thermoautotrophicum): gltX (O26157)
- Methanothrix thermoacetophila (strain DSM 6194 / JCM 14653 / NBRC 101360 / PT) (Methanosaeta thermophila): gltX (A0B966)
- Methylacidiphilum infernorum (isolate V4) (Methylokorus infernorum (strain V4)): gltX (B3DXK4)
- Methylobacillus flagellatus (strain ATCC 51484 / DSM 6875 / VKM B-1610 / KT): gltX (Q1H0X9)
- Methylobacterium radiotolerans (strain ATCC 27329 / DSM 1819 / JCM 2831 / NBRC 15690 / NCIMB 10815 / 0-1): gltX1 (B1LUJ9), gltX2 (B1M0I6)
- Methylobacterium sp. (strain 4-46): gltX1 (B0UQ09), gltX2 (B0UL61)
- Methylococcus capsulatus (strain ATCC 33009 / NCIMB 11132 / Bath): gltX1 (Q60BG7), gltX2 (Q609J9)
- Methylorubrum extorquens (strain PA1) (Methylobacterium extorquens): gltX1 (A9W910), gltX2 (A9W982)
- Methylorubrum populi (strain ATCC BAA-705 / NCIMB 13946 / BJ001) (Methylobacterium populi): gltX1 (B1Z9T1), gltX2 (B1ZAR5)
- Microcystis aeruginosa (strain NIES-843 / IAM M-2473): gltX (B0JY53)
- Moorella thermoacetica (strain ATCC 39073 / JCM 9320): gltX (Q2RJE3)
- Mus musculus (Mouse): Ears2 (Q9CXJ1), Eprs1 (Q8CGC7)
- Mycobacterium bovis (strain ATCC BAA-935 / AF2122/97): gltX (P0A637)
- Mycobacterium bovis (strain BCG / Pasteur 1173P2): gltX (A1KMY6)
- Mycobacterium leprae (strain TN): gltX (O33120)
- Mycobacterium marinum (strain ATCC BAA-535 / M): gltX (B2HIH4)
- Mycobacterium sp. (strain JLS): gltX (A3PXR0)
- Mycobacterium sp. (strain KMS): gltX (A1UEA6)
- Mycobacterium sp. (strain MCS): gltX (Q1BAQ6)
- Mycobacterium tuberculosis (strain ATCC 25177 / H37Ra): gltX (A5U703)
- Mycobacterium tuberculosis (strain ATCC 25618 / H37Rv): gltX (P9WFV9)
- Mycobacterium tuberculosis (strain CDC 1551 / Oshkosh): gltX (P9WFV8)
- Mycobacterium ulcerans (strain Agy99): gltX (A0PPY8)
- Mycobacteroides abscessus (strain ATCC 19977 / DSM 44196 / CCUG 20993 / CIP 104536 / JCM 13569 / NCTC 13031 / TMC 1543 / L948) (Mycobacterium abscessus): gltX (B1MDQ5)
- Mycolicibacterium gilvum (strain PYR-GCK) (Mycobacterium gilvum (strain PYR-GCK)): gltX (A4TE16)
- Mycolicibacterium paratuberculosis (strain ATCC BAA-968 / K-10) (Mycobacterium paratuberculosis): gltX (Q73VI4)
- Mycolicibacterium smegmatis (strain ATCC 700084 / mc(2)155) (Mycobacterium smegmatis): gltX (A0QUY7)
- Mycolicibacterium vanbaalenii (strain DSM 7251 / JCM 13017 / BCRC 16820 / KCTC 9966 / NRRL B-24157 / PYR-1) (Mycobacterium vanbaalenii): gltX (A1T6Z8)
- Mycoplasma capricolum subsp. capricolum (strain California kid / ATCC 27343 / NCTC 10154): gltX (Q2SSZ1)
- Mycoplasma mobile (strain ATCC 43663 / 163K / NCTC 11711) (Mesomycoplasma mobile): gltX (Q6KIT3)
- Mycoplasma mycoides subsp. mycoides SC (strain CCUG 32753 / NCTC 10114 / PG1): gltX (Q6MUA6)
- Mycoplasmoides gallisepticum (strain R(low / passage 15 / clone 2)) (Mycoplasma gallisepticum): gltX (Q7NAE5)
- Mycoplasmoides genitalium (strain ATCC 33530 / DSM 19775 / NCTC 10195 / G37) (Mycoplasma genitalium): gltX (P47700)
- Mycoplasmoides pneumoniae (strain ATCC 29342 / M129 / Subtype 1) (Mycoplasma pneumoniae): gltX (P75114)
- Mycoplasmopsis agalactiae (strain NCTC 10123 / CIP 59.7 / PG2) (Mycoplasma agalactiae): gltX (A5IZ19)
- Mycoplasmopsis pulmonis (strain UAB CTIP) (Mycoplasma pulmonis): gltX (P53662)
- Mycoplasmopsis synoviae (strain 53) (Mycoplasma synoviae): gltX (Q4A6V0)
- Myxococcus xanthus (strain DK1622): gltX (Q1D8Y1)
- Nanoarchaeum equitans (strain Kin4-M): gltX (Q74MU5)
- Natranaerobius thermophilus (strain ATCC BAA-1301 / DSM 18059 / JW/NM-WN-LF): gltX (B2A4B3)
- Natronomonas pharaonis (strain ATCC 35678 / DSM 2160 / CIP 103997 / JCM 8858 / NBRC 14720 / NCIMB 2260 / Gabara) (Halobacterium pharaonis): gltX (Q3IPL2)
- Neisseria gonorrhoeae (strain ATCC 700825 / FA 1090): gltX (Q5F5J8)
- Neisseria gonorrhoeae (strain NCCP11945): gltX (B4RPQ3)
- Neisseria meningitidis serogroup A / serotype 4A (strain DSM 15465 / Z2491): gltX (Q9JWT4)
- Neisseria meningitidis serogroup B (strain ATCC BAA-335 / MC58): gltX (Q9K1R6)
- Neisseria meningitidis serogroup C (strain 053442): gltX (A9LZH6)
- Neisseria meningitidis serogroup C / serotype 2a (strain ATCC 700532 / DSM 15464 / FAM18): gltX (A1KWM9)
- Nicotiana tabacum (Common tobacco): Q43794
- Nitratidesulfovibrio vulgaris (strain ATCC 29579 / DSM 644 / CCUG 34227 / NCIMB 8303 / VKM B-1760 / Hildenborough) (Desulfovibrio vulgaris): gltX (Q728Q1)
- Nitratidesulfovibrio vulgaris (strain DP4) (Desulfovibrio vulgaris): gltX (A1VBA3)
- Nitratiruptor sp. (strain SB155-2): gltX1 (A6Q354), gltX2 (A6Q5I8)
- Nitrobacter hamburgensis (strain DSM 10229 / NCIMB 13809 / X14): gltX (Q1QMM2)
- Nitrobacter winogradskyi (strain ATCC 25391 / DSM 10237 / CIP 104748 / NCIMB 11846 / Nb-255): gltX (Q3SRI7)
- Nitrosococcus oceani (strain ATCC 19707 / BCRC 17464 / JCM 30415 / NCIMB 11848 / C-107): gltX1 (Q3JEF2), gltX2 (Q3J8Y8)
- Nitrosomonas europaea (strain ATCC 19718 / CIP 103999 / KCTC 2705 / NBRC 14298): gltX (Q82U77)
- Nitrosomonas eutropha (strain DSM 101675 / C91 / Nm57): gltX (Q0AIP6)
- Nitrosopumilus maritimus (strain SCM1): gltX (A9A423)
- Nitrosospira multiformis (strain ATCC 25196 / NCIMB 11849 / C 71): gltX (Q2Y8L6)
- Nocardia farcinica (strain IFM 10152): gltX (Q5YRX6)
- Nocardioides sp. (strain ATCC BAA-499 / JS614): gltX (A1SM03)
- Nostoc punctiforme (strain ATCC 29133 / PCC 73102): gltX (B2IYI1)
- Nostoc sp. (strain PCC 7120 / SAG 25.82 / UTEX 2576): gltX (Q8YS86)
- Novosphingobium aromaticivorans (strain ATCC 700278 / DSM 12444 / CCUG 56034 / CIP 105152 / NBRC 16084 / F199): gltX1 (Q2G9R1), gltX2 (Q2G6Q3)
- Oceanobacillus iheyensis (strain DSM 14371 / CIP 107618 / JCM 11309 / KCTC 3954 / HTE831): gltX (Q8EU02)
- Oenococcus oeni (strain ATCC BAA-331 / PSU-1): gltX (Q04GX5)
- Oleidesulfovibrio alaskensis (strain ATCC BAA-1058 / DSM 17464 / G20) (Desulfovibrio alaskensis): gltX (Q30Y02)
- Onion yellows phytoplasma (strain OY-M): gltX (Q6YR76)
- Opitutus terrae (strain DSM 11246 / JCM 15787 / PB90-1): gltX (B1ZUV7)
- Orientia tsutsugamushi (strain Boryong) (Rickettsia tsutsugamushi): gltX1 (A5CD02), gltX2 (A5CFB7)
- Orientia tsutsugamushi (strain Ikeda) (Rickettsia tsutsugamushi): gltX1 (B3CRX8), gltX2 (B3CST4)
- Paenarthrobacter aurescens (strain TC1): gltX (A1R7K6)
- Parabacteroides distasonis (strain ATCC 8503 / DSM 20701 / CIP 104284 / JCM 5825 / NCTC 11152): gltX (A6LEA1)
- Paraburkholderia phymatum (strain DSM 17167 / CIP 108236 / LMG 21445 / STM815) (Burkholderia phymatum): gltX (B2JIQ8)
- Paraburkholderia phytofirmans (strain DSM 17436 / LMG 22146 / PsJN) (Burkholderia phytofirmans): gltX (B2SXN5)
- Paraburkholderia xenovorans (strain LB400): gltX (Q13X76)
- Paracidovorax citrulli (strain AAC00-1) (Acidovorax citrulli): gltX (A1TNB1)
- Paracoccus denitrificans (strain Pd 1222): gltX1 (A1B0F1), gltX2 (A1B8E0)
- Parafrankia sp. (strain EAN1pec): gltX (A8LCV4)
- Paramagnetospirillum magneticum (strain ATCC 700264 / AMB-1) (Magnetospirillum magneticum): gltX1 (Q2W7Y6), gltX2 (Q2W3G8)
- Parasynechococcus marenigrum (strain WH8102): gltX (Q7U581)
- Parvibaculum lavamentivorans (strain DS-1 / DSM 13023 / NCIMB 13966): gltX1 (A7HS42), gltX2 (A7HY03)
- Pasteurella multocida (strain Pm70): gltX (P57906)
- Pectobacterium atrosepticum (strain SCRI 1043 / ATCC BAA-672) (Erwinia carotovora subsp. atroseptica): gltX (Q6D206)
- Pediococcus pentosaceus (strain ATCC 25745 / CCUG 21536 / LMG 10740 / 183-1w): gltX (Q03E40)
- Pelagibacter ubique (strain HTCC1062): gltX (Q4FM56)
- Pelobacter propionicus (strain DSM 2379 / NBRC 103807 / OttBd1): gltX (A1AUQ6)
- Pelodictyon phaeoclathratiforme (strain DSM 5477 / BU-1): gltX (B4SCV6)
- Pelotomaculum thermopropionicum (strain DSM 13744 / JCM 10971 / SI): gltX (A5D5L8)
- Petrotoga mobilis (strain DSM 10674 / SJ95): gltX1 (A9BJB2), gltX2 (A9BGT8)
- Phenylobacterium zucineum (strain HLK1): gltX (B4RBX8)
- Phocaeicola vulgatus (strain ATCC 8482 / DSM 1447 / JCM 5826 / CCUG 4940 / NBRC 14291 / NCTC 11154) (Bacteroides vulgatus): gltX (A6L0E8)
- Photobacterium profundum (strain SS9): gltX (Q6LTT8)
- Photorhabdus laumondii subsp. laumondii (strain DSM 15139 / CIP 105565 / TT01) (Photorhabdus luminescens subsp. laumondii): gltX (Q7N6Y2)
- Phytoplasma australiense: gltX (B1VA59)
- Picosynechococcus sp. (strain ATCC 27264 / PCC 7002 / PR-6) (Agmenellum quadruplicatum): gltX (P31970)
- Picrophilus torridus (strain ATCC 700027 / DSM 9790 / JCM 10055 / NBRC 100828 / KAW 2/3): gltX (Q6L0N9)
- Polaromonas naphthalenivorans (strain CJ2): gltX (A1VL83)
- Polaromonas sp. (strain JS666 / ATCC BAA-500): gltX (Q12D45)
- Polynucleobacter asymbioticus (strain DSM 18221 / CIP 109841 / QLW-P1DMWA-1) (Polynucleobacter necessarius subsp. asymbioticus): gltX (A4SXF2)
- Polynucleobacter necessarius subsp. necessarius (strain STIR1): gltX (B1XUR6)
- Porphyromonas gingivalis (strain ATCC 33277 / DSM 20709 / CIP 103683 / JCM 12257 / NCTC 11834 / 2561): gltX (B2RI67)
- Porphyromonas gingivalis (strain ATCC BAA-308 / W83): gltX (Q7MUF7)
- Prochlorococcus marinus (strain AS9601): gltX (A2BPV5)
- Prochlorococcus marinus (strain MIT 9211): gltX (A9BE95)
- Prochlorococcus marinus (strain MIT 9215): gltX (A8G3I8)
- Prochlorococcus marinus (strain MIT 9301): gltX (A3PBJ6)
- Prochlorococcus marinus (strain MIT 9303): gltX (A2C7H0)
- Prochlorococcus marinus (strain MIT 9312): gltX (Q31C61)
- Prochlorococcus marinus (strain MIT 9313): gltX (Q7TUT7)
- Prochlorococcus marinus (strain MIT 9515): gltX (A2BVD5)
- Prochlorococcus marinus (strain NATL1A): gltX (A2C0T1)
- Prochlorococcus marinus (strain NATL2A): gltX (Q46GU9)
- Prochlorococcus marinus (strain SARG / CCMP1375 / SS120): gltX (Q7VDB2)
- Prochlorococcus marinus subsp. pastoris (strain CCMP1986 / NIES-2087 / MED4): gltX (Q7V2K3)
- Prosthecochloris aestuarii (strain DSM 271 / SK 413): gltX (B4S404)
- Proteus mirabilis (strain HI4320): gltX (B4EZQ7)
- Protochlamydia amoebophila (strain UWE25): gltX (Q6MEN1)
- Pseudoalteromonas atlantica (strain T6c / ATCC BAA-1087): gltX (Q15RR1)
- Pseudoalteromonas translucida (strain TAC 125): gltX (Q3IHK6)
- Pseudomonas aeruginosa (strain ATCC 15692 / DSM 22644 / CIP 104116 / JCM 14847 / LMG 12228 / 1C / PRS 101 / PAO1): gltX (Q9XCL6)
- Pseudomonas aeruginosa (strain UCBPP-PA14): gltX (Q02PU7)
- Pseudomonas entomophila (strain DSM 28517 / CCUG 61470 / CECT 7985 / L48): gltX (Q1ICW8)
- Pseudomonas fluorescens (strain ATCC BAA-477 / NRRL B-23932 / Pf-5): gltX (Q4KF16)
- Pseudomonas fluorescens (strain Pf0-1): gltX (Q3KF35)
- Pseudomonas paraeruginosa (strain DSM 24068 / PA7) (Pseudomonas aeruginosa (strain PA7)): gltX (A6V2T9)
- Pseudomonas putida (strain ATCC 47054 / DSM 6125 / CFBP 8728 / NCIMB 11950 / KT2440): gltX (Q88LF6)
- Pseudomonas putida (strain ATCC 700007 / DSM 6899 / JCM 31910 / BCRC 17059 / LMG 24140 / F1): gltX (A5W6Z7)
- Pseudomonas putida (strain GB-1): gltX (B0KF73)
- Pseudomonas putida (strain W619): gltX (B1J522)
- Pseudomonas savastanoi pv. phaseolicola (strain 1448A / Race 6) (Pseudomonas syringae pv. phaseolicola (strain 1448A / Race 6)): gltX (Q48KA5)
- Pseudomonas syringae pv. syringae (strain B728a): gltX (Q4ZV02)
- Pseudomonas syringae pv. tomato (strain ATCC BAA-871 / DC3000): gltX (Q884C8)
- Pseudothermotoga lettingae (strain ATCC BAA-301 / DSM 14385 / NBRC 107922 / TMO) (Thermotoga lettingae): gltX1 (A8F597), gltX2 (A8F791)
- Psychrobacter arcticus (strain DSM 17307 / VKM B-2377 / 273-4): gltX (Q4FQ04)
- Psychrobacter cryohalolentis (strain ATCC BAA-1226 / DSM 17306 / VKM B-2378 / K5): gltX (Q1Q845)
- Psychrobacter sp. (strain PRwf-1): gltX (A5WBQ0)
- Psychromonas ingrahamii (strain DSM 17664 / CCUG 51855 / 37): gltX (A1SVA7)
- Pyrobaculum aerophilum (strain ATCC 51768 / DSM 7523 / JCM 9630 / CIP 104966 / NBRC 100827 / IM2): gltX (Q8ZU33)
- Pyrobaculum arsenaticum (strain DSM 13514 / JCM 11321 / PZ6): gltX (A4WKI4)
- Pyrobaculum calidifontis (strain DSM 21063 / JCM 11548 / VA1): gltX (A3MV95)
- Pyrobaculum islandicum (strain DSM 4184 / JCM 9189 / GEO3): gltX (A1RRG7)
- Pyrobaculum neutrophilum (strain DSM 2338 / JCM 9278 / NBRC 100436 / V24Sta) (Thermoproteus neutrophilus): gltX (B1YAX4)
- Pyrococcus abyssi (strain GE5 / Orsay): gltX (Q9V1E3)
- Pyrococcus furiosus (strain ATCC 43587 / DSM 3638 / JCM 8422 / Vc1): gltX (Q8U064)
- Pyrococcus horikoshii (strain ATCC 700860 / DSM 12428 / JCM 9974 / NBRC 100139 / OT-3): gltX (O59314)
- Ralstonia nicotianae (strain ATCC BAA-1114 / GMI1000) (Ralstonia solanacearum): gltX (Q8Y065)
- Ralstonia pickettii (strain 12J): gltX (B2U9R2)
- Renibacterium salmoninarum (strain ATCC 33209 / DSM 20767 / JCM 11484 / NBRC 15589 / NCIMB 2235): gltX (A9WP26)
- Rhizobium etli (strain ATCC 51251 / DSM 11541 / JCM 21823 / NBRC 15573 / CFN 42): gltX (Q2K425)
- Rhizobium etli (strain CIAT 652): gltX (B3Q0S3)
- Rhizobium johnstonii (strain DSM 114642 / LMG 32736 / 3841) (Rhizobium leguminosarum bv. viciae): gltX (Q1MBL0)
- Rhizobium leguminosarum bv. trifolii (strain WSM2304): gltX (B5ZQW4)
- Rhizobium meliloti (strain 1021) (Ensifer meliloti) (Sinorhizobium meliloti): gltX (P15189)
- Rhizorhabdus wittichii (strain DSM 6014 / CCUG 31198 / JCM 15750 / NBRC 105917 / EY 4224 / RW1) (Sphingomonas wittichii): gltX1 (A5V932), gltX2 (A5VB94)
- Rhodococcus jostii (strain RHA1): gltX (Q0S2G8)
- Rhodopirellula baltica (strain DSM 10527 / NCIMB 13988 / SH1): gltX (Q7UNF9)
- Rhodopseudomonas palustris (strain ATCC BAA-98 / CGA009): gltX (Q6N5R5)
- Rhodopseudomonas palustris (strain BisA53): gltX (Q07NH8)
- Rhodopseudomonas palustris (strain BisB18): gltX (Q215D4)
- Rhodopseudomonas palustris (strain BisB5): gltX (Q136B9)
- Rhodopseudomonas palustris (strain HaA2): gltX (Q2IW96)
- Rhodopseudomonas palustris (strain TIE-1): gltX (B3Q6P5)
- Rhodospirillum centenum (strain ATCC 51521 / SW): gltX1 (B6ISG3), gltX2 (B6IST4)
- Rhodospirillum rubrum (strain ATCC 11170 / ATH 1.1.1 / DSM 467 / LMG 4362 / NCIMB 8255 / S1): gltX1 (Q2RWK3), gltX2 (Q2RTZ4)
- Rickettsia akari (strain Hartford): gltX1 (A8GN11), gltX2 (A8GPB2)
- Rickettsia bellii (strain OSU 85-389): gltX1 (A8GWP2), gltX2 (A8GX08)
- Rickettsia bellii (strain RML369-C): gltX1 (Q1RIM2), gltX2 (Q1RJC6)
- Rickettsia canadensis (strain McKiel): gltX1 (A8EY39), gltX2 (A8EZB8)
- Rickettsia conorii (strain ATCC VR-613 / Malish 7): gltX1 (Q92IH2), gltX2 (Q92H06)
- Rickettsia felis (strain ATCC VR-1525 / URRWXCal2) (Rickettsia azadi): gltX1 (Q4UM43), gltX2 (Q4UME8)
- Rickettsia massiliae (strain Mtu5): gltX1 (A8F197), gltX2 (A8F2B0)
- Rickettsia prowazekii (strain Madrid E): gltX1 (Q9ZDK3), gltX2 (Q9ZCT8)
- Rickettsia rickettsii (strain Iowa): gltX1 (B0BX35), gltX2 (B0BUL7)
- Rickettsia rickettsii (strain Sheila Smith): gltX1 (A8GRM9), gltX2 (A8GT27)
- Rickettsia typhi (strain ATCC VR-144 / Wilmington): gltX1 (Q68X46), gltX2 (Q68WB4)
- Roseiflexus castenholzii (strain DSM 13941 / HLO8): gltX (A7NLL2)
- Roseiflexus sp. (strain RS-1): gltX (A5UTY2)
- Roseobacter denitrificans (strain ATCC 33942 / OCh 114) (Erythrobacter sp. (strain OCh 114)) (Roseobacter denitrificans): gltX1 (Q16AX5), gltX2 (Q163X3)
- Rubrobacter xylanophilus (strain DSM 9941 / JCM 11954 / NBRC 16129 / PRD-1): gltX1 (Q1AU10), gltX2 (Q1AS60)
- Ruegeria pomeroyi (strain ATCC 700808 / DSM 15171 / DSS-3) (Silicibacter pomeroyi): gltX1 (Q5LWB2), gltX2 (Q5LRH2)
- Ruegeria sp. (strain TM1040) (Silicibacter sp.): gltX1 (Q1GHK0), gltX2 (Q1GEA9)
- Ruthia magnifica subsp. Calyptogena magnifica: gltX (A1AWC3)
- Saccharolobus solfataricus (strain ATCC 35092 / DSM 1617 / JCM 11322 / P2) (Sulfolobus solfataricus): gltX (P95968)
- Saccharomyces cerevisiae (strain ATCC 204508 / S288c) (Baker's yeast): GUS1 (P46655), MSE1 (P48525)
- Saccharophagus degradans (strain 2-40 / ATCC 43961 / DSM 17024): gltX (Q21KM1)
- Saccharopolyspora erythraea (strain ATCC 11635 / DSM 40517 / JCM 4748 / NBRC 13426 / NCIMB 8594 / NRRL 2338): gltX (A4FMP6)
- Salinibacter ruber (strain DSM 13855 / M31): gltX (Q2S1L8)
- Salinispora arenicola (strain CNS-205): gltX (A8LZ53)
- Salinispora tropica (strain ATCC BAA-916 / DSM 44818 / JCM 13857 / NBRC 105044 / CNB-440): gltX (A4XA62)
- Salmonella agona (strain SL483): gltX (B5F0E6)
- Salmonella arizonae (strain ATCC BAA-731 / CDC346-86 / RSK2980): gltX (A9MIG3)
- Salmonella choleraesuis (strain SC-B67): gltX (Q57LU0)
- Salmonella dublin (strain CT_02021853): gltX (B5FQB0)
- Salmonella enteritidis PT4 (strain P125109): gltX (B5R3U6)
- Salmonella gallinarum (strain 287/91 / NCTC 13346): gltX (B5RCP1)
- Salmonella heidelberg (strain SL476): gltX (B4TCE7)
- Salmonella newport (strain SL254): gltX (B4SZT6)
- Salmonella paratyphi A (strain AKU_12601): gltX (B5BB76)
- Salmonella paratyphi A (strain ATCC 9150 / SARB42): gltX (Q5PNE5)
- Salmonella paratyphi B (strain ATCC BAA-1250 / SPB7): gltX (A9N372)
- Salmonella schwarzengrund (strain CVM19633): gltX (B4TQE9)
- Salmonella typhi: gltX (P0A2K4)
- Salmonella typhimurium (strain LT2 / SGSC1412 / ATCC 700720): gltX (P0A2K3)
- Schizosaccharomyces pombe (strain 972 / ATCC 24843) (Fission yeast): gus1 (O13775), mse1 (Q9HDX9)
- Serratia proteamaculans (strain 568): gltX (A8GHC5)
- Shewanella amazonensis (strain ATCC BAA-1098 / SB2B): gltX (A1S7Q6)
- Shewanella baltica (strain OS155 / ATCC BAA-1091): gltX (A3D6C6)
- Shewanella baltica (strain OS185): gltX (A6WQ67)
- Shewanella baltica (strain OS195): gltX (A9KUU5)
- Shewanella denitrificans (strain OS217 / ATCC BAA-1090 / DSM 15013): gltX (Q12L63)
- Shewanella frigidimarina (strain NCIMB 400): gltX (Q07ZL0)
- Shewanella halifaxensis (strain HAW-EB4): gltX (B0TNB9)
- Shewanella loihica (strain ATCC BAA-1088 / PV-4): gltX (A3QCW8)
- Shewanella pealeana (strain ATCC 700345 / ANG-SQ1): gltX (A8H2J4)
- Shewanella putrefaciens (strain CN-32 / ATCC BAA-453): gltX (A4Y8D7)
- Shewanella sediminis (strain HAW-EB3): gltX (A8FXE0)
- Shewanella sp. (strain ANA-3): gltX (A0KV33)
- Shewanella sp. (strain MR-4): gltX (Q0HKH4)
- Shewanella sp. (strain MR-7): gltX (Q0HWS6)
- Shewanella sp. (strain W3-18-1): gltX (A1RI52)
- Shewanella woodyi (strain ATCC 51908 / MS32): gltX (B1KML5)
- Shigella boydii serotype 18 (strain CDC 3083-94 / BS512): gltX (B2TX02)
- Shigella boydii serotype 4 (strain Sb227): gltX (Q31Y73)
- Shigella dysenteriae serotype 1 (strain Sd197): gltX (Q32DE6)
- Shigella flexneri: gltX (Q83K84)
- Shigella flexneri serotype 5b (strain 8401): gltX (Q0T2A3)
- Shigella sonnei (strain Ss046): gltX (Q3YZD6)
- Shouchella clausii (strain KSM-K16) (Alkalihalobacillus clausii): gltX (Q5WLT5)
- Sinorhizobium medicae (strain WSM419) (Ensifer medicae): gltX (A6UD99)
- Sodalis glossinidius (strain morsitans): gltX (Q2NSC4)
- Solibacter usitatus (strain Ellin6076): gltX (Q01WJ8)
- Sorangium cellulosum (strain So ce56) (Polyangium cellulosum (strain So ce56)): gltX (A9GVA4)
- Sphingopyxis alaskensis (strain DSM 13593 / LMG 18877 / RB2256) (Sphingomonas alaskensis): gltX1 (Q1GUX4), gltX2 (Q1GNX2)
- Staphylococcus aureus (strain COL): gltX (Q5HIE7)
- Staphylococcus aureus (strain JH1): gltX (A6TZ04)
- Staphylococcus aureus (strain JH9): gltX (A5IQ81)
- Staphylococcus aureus (strain MRSA252): gltX (Q6GJE1)
- Staphylococcus aureus (strain MSSA476): gltX (Q6GBW0)
- Staphylococcus aureus (strain MW2): gltX (P67022)
- Staphylococcus aureus (strain Mu3 / ATCC 700698): gltX (A7WYU4)
- Staphylococcus aureus (strain Mu50 / ATCC 700699): gltX (P67021)
- Staphylococcus aureus (strain N315): gltX (P99170)
- Staphylococcus aureus (strain NCTC 8325 / PS 47): gltX (Q2G241)
- Staphylococcus aureus (strain Newman): gltX (A6QEI0)
- Staphylococcus aureus (strain USA300 / TCH1516): gltX (A8YZM5)
- Staphylococcus aureus (strain USA300): gltX (Q2FJB2)
- Staphylococcus aureus (strain bovine RF122 / ET3-1): gltX (Q2YSD3)
- Staphylococcus epidermidis (strain ATCC 12228 / FDA PCI 1200): gltX (Q8CTU3)
- Staphylococcus epidermidis (strain ATCC 35984 / DSM 28319 / BCRC 17069 / CCUG 31568 / BM 3577 / RP62A): gltX (Q5HRM5)
- Staphylococcus haemolyticus (strain JCSC1435): gltX (Q4L3I7)
- Staphylococcus saprophyticus subsp. saprophyticus (strain ATCC 15305 / DSM 20229 / NCIMB 8711 / NCTC 7292 / S-41): gltX (Q49V37)
- Staphylococcus xylosus: gltX (P77984)
- Staphylothermus marinus (strain ATCC 43588 / DSM 3639 / JCM 9404 / F1): gltX (A3DMR5)
- Stenotrophomonas maltophilia (strain K279a): gltX (B2FHI7)
- Stenotrophomonas maltophilia (strain R551-3): gltX (B4SPM7)
- Streptococcus agalactiae serotype III (strain NEM316): gltX (Q8E7P2)
- Streptococcus agalactiae serotype Ia (strain ATCC 27591 / A909 / CDC SS700): gltX (Q3K3R5)
- Streptococcus agalactiae serotype V (strain ATCC BAA-611 / 2603 V/R): gltX (Q8E284)
- Streptococcus equi subsp. zooepidemicus (strain MGCS10565): gltX (B4U0R8)
- Streptococcus gordonii (strain Challis / ATCC 35105 / BCRC 15272 / CH1 / DL1 / V288): gltX (A8AUN5)
- Streptococcus mutans serotype c (strain ATCC 700610 / UA159): gltX (Q8DVX9)
- Streptococcus pneumoniae (strain ATCC BAA-255 / R6): gltX (Q8CWN5)
- Streptococcus pneumoniae (strain CGSP14): gltX (B2IMY9)
- Streptococcus pneumoniae (strain Hungary19A-6): gltX (B1I9D7)
- Streptococcus pneumoniae serotype 19F (strain G54): gltX (B5E378)
- Streptococcus pneumoniae serotype 2 (strain D39 / NCTC 7466): gltX (Q04IA3)
- Streptococcus pneumoniae serotype 4 (strain ATCC BAA-334 / TIGR4): gltX (Q97NG1)
- Streptococcus pyogenes serotype M1: gltX (P67023)
- Streptococcus pyogenes serotype M12 (strain MGAS9429): gltX (Q1JNK7)
- Streptococcus pyogenes serotype M18 (strain MGAS8232): gltX (P67024)
- Streptococcus pyogenes serotype M2 (strain MGAS10270): gltX (Q1JIQ6)
- Streptococcus pyogenes serotype M28 (strain MGAS6180): gltX (Q48VE5)
- Streptococcus pyogenes serotype M3 (strain ATCC BAA-595 / MGAS315): gltX (P0DG34)
- Streptococcus pyogenes serotype M3 (strain SSI-1): gltX (P0DG35)
- Streptococcus pyogenes serotype M4 (strain MGAS10750): gltX (Q1J8L3)
- Streptococcus pyogenes serotype M49 (strain NZ131): gltX (B5XJN3)
- Streptococcus pyogenes serotype M5 (strain Manfredo): gltX (A2RCF4)
- Streptococcus pyogenes serotype M6 (strain ATCC BAA-946 / MGAS10394): gltX (Q5XDZ4)
- Streptococcus sanguinis (strain SK36): gltX (A3CQQ6)
- Streptococcus suis (strain 05ZYH33): gltX (A4VY04)
- Streptococcus suis (strain 98HAH33): gltX (A4W496)
- Streptococcus thermophilus (strain ATCC BAA-250 / LMG 18311): gltX (Q5M2K1)
- Streptococcus thermophilus (strain ATCC BAA-491 / LMD-9): gltX (Q03IP7)
- Streptococcus thermophilus (strain CNRZ 1066): gltX (Q5LXZ7)
- Streptomyces avermitilis (strain ATCC 31267 / DSM 46492 / JCM 5070 / NBRC 14893 / NCIMB 12804 / NRRL 8165 / MA-4680): gltX (Q82JR3)
- Streptomyces coelicolor (strain ATCC BAA-471 / A3(2) / M145): gltX (O86528)
- Streptomyces griseus subsp. griseus (strain JCM 4626 / CBS 651.72 / NBRC 13350 / KCC S-0626 / ISP 5235): gltX (B1VZ06)
- Stutzerimonas stutzeri (strain A1501) (Pseudomonas stutzeri): gltX (A4VNT7)
- Sulfolobus acidocaldarius (strain ATCC 33909 / DSM 639 / JCM 8929 / NBRC 15157 / NCIMB 11770): gltX (Q4J8P2)
- Sulfurihydrogenibium sp. (strain YO3AOP1): gltX (B2V5J1)
- Sulfurimonas denitrificans (strain ATCC 33889 / DSM 1251) (Thiomicrospira denitrificans (strain ATCC 33889 / DSM 1251)): gltX1 (Q30UA5), gltX2 (Q30RP4)
- Sulfurisphaera tokodaii (strain DSM 16993 / JCM 10545 / NBRC 100140 / 7) (Sulfolobus tokodaii): gltX (Q971D0)
- Sulfurovum sp. (strain NBC37-1): gltX1 (A6Q6F9), gltX2 (A6Q9D4)
- Symbiobacterium thermophilum (strain DSM 24528 / JCM 14929 / IAM 14863 / T): gltX (Q67TJ2)
- Synechococcus elongatus (strain ATCC 33912 / PCC 7942 / FACHB-805) (Anacystis nidulans R2): gltX (Q8L1E5)
- Synechococcus sp. (strain ATCC 27144 / PCC 6301 / SAUG 1402/1) (Anacystis nidulans): gltX (Q5N1B8)
- Synechococcus sp. (strain CC9311): gltX (Q0I858)
- Synechococcus sp. (strain CC9605): gltX (Q3ALW7)
- Synechococcus sp. (strain CC9902): gltX (Q3AWM6)
- Synechococcus sp. (strain JA-2-3B'a(2-13)) (Cyanobacteria bacterium Yellowstone B-Prime): gltX (Q2JKY3)
- Synechococcus sp. (strain JA-3-3Ab) (Cyanobacteria bacterium Yellowstone A-Prime): gltX (Q2JRD6)
- Synechococcus sp. (strain RCC307): gltX (A5GUL0)
- Synechococcus sp. (strain WH7803): gltX (A5GMU7)
- Synechocystis sp. (strain ATCC 27184 / PCC 6803 / Kazusa): gltX (Q55778)
- Syntrophobacter fumaroxidans (strain DSM 10017 / MPOB): gltX (A0LI05)
- Syntrophomonas wolfei subsp. wolfei (strain DSM 2245B / Goettingen): gltX1 (Q0AYF8), gltX2 (Q0AUF7)
- Syntrophotalea carbinolica (strain DSM 2380 / NBRC 103641 / GraBd1) (Pelobacter carbinolicus): gltX (Q3A413)
- Syntrophus aciditrophicus (strain SB): gltX1 (Q2LQN4), gltX2 (Q2LUT2)
- Thermoanaerobacter pseudethanolicus (strain ATCC 33223 / 39E) (Clostridium thermohydrosulfuricum): gltX1 (B0KCH7), gltX2 (B0KAA6)
- Thermoanaerobacter sp. (strain X514): gltX1 (B0K5F4), gltX2 (B0K403)
- Thermobifida fusca (strain YX): gltX (Q47SA6)
- Thermococcus kodakarensis (strain ATCC BAA-918 / JCM 12380 / KOD1) (Pyrococcus kodakaraensis (strain KOD1)): gltX (Q5JH16)
- Thermococcus onnurineus (strain NA1): gltX (B6YSY7)
- Thermodesulfovibrio yellowstonii (strain ATCC 51303 / DSM 11347 / YP87): gltX (B5YIG1)
- Thermofilum pendens (strain DSM 2475 / Hrk 5): gltX (A1RYD7)
- Thermoplasma acidophilum (strain ATCC 25905 / DSM 1728 / JCM 9062 / NBRC 15155 / AMRC-C165): gltX (Q9HJM5)
- Thermoplasma volcanium (strain ATCC 51530 / DSM 4299 / JCM 9571 / NBRC 15438 / GSS1): gltX (Q979Q0)
- Thermosipho melanesiensis (strain DSM 12029 / CIP 104789 / BI429): gltX1 (A6LJ42), gltX2 (A6LM79)
- Thermosynechococcus vestitus (strain NIES-2133 / IAM M-273 / BP-1): gltX (Q8DLI5)
- Thermotoga maritima (strain ATCC 43589 / DSM 3109 / JCM 10099 / NBRC 100826 / MSB8): gltX1 (Q9X172), gltX2 (Q9X2I8)
- Thermotoga petrophila (strain ATCC BAA-488 / DSM 13995 / JCM 10881 / RKU-1): gltX1 (A5IL67), gltX2 (A5IMM2)
- Thermotoga sp. (strain RQ2): gltX1 (B1LAE7), gltX2 (B1LBX4)
- Thermus thermophilus (strain ATCC 27634 / DSM 579 / HB8): gltX (P27000)
- Thermus thermophilus (strain ATCC BAA-163 / DSM 7039 / HB27): gltX (Q72LI9)
- Thiobacillus denitrificans (strain ATCC 25259 / T1): gltX (Q3SI46)
- Treponema denticola (strain ATCC 35405 / DSM 14222 / CIP 103919 / JCM 8153 / KCTC 15104): gltX (Q73R87)
- Treponema pallidum (strain DSM 117211 / Nichols): gltX (O83679)
- Treponema pallidum subsp. pallidum (strain SS14): gltX (B2S3R2)
- Trichlorobacter lovleyi (strain ATCC BAA-1151 / DSM 17278 / SZ) (Geobacter lovleyi): gltX (B3E399)
- Trichodesmium erythraeum (strain IMS101): gltX (Q119Z5)
- Trichormus variabilis (strain ATCC 29413 / PCC 7937) (Anabaena variabilis): gltX (Q3M3H8)
- Tropheryma whipplei (strain TW08/27) (Whipple's bacillus): gltX (Q83HJ1)
- Tropheryma whipplei (strain Twist) (Whipple's bacillus): gltX (Q83GP4)
- Ureaplasma parvum serovar 3 (strain ATCC 27815 / 27 / NCTC 11736): gltX (B1AJP0)
- Ureaplasma parvum serovar 3 (strain ATCC 700970): gltX (Q9PPP0)
- Ureaplasma urealyticum serovar 10 (strain ATCC 33699 / Western): gltX (B5ZCB4)
- Vairimorpha ceranae (strain BRL01) (Microsporidian parasite) (Nosema ceranae): NCER_102160 (C4VBI7)
- Verminephrobacter eiseniae (strain EF01-2): gltX (A1WN86)
- Vesicomyosocius okutanii subsp. Calyptogena okutanii (strain HA): gltX (A5CWX9)
- Vibrio campbellii (strain ATCC BAA-1116): gltX (A7MY61)
- Vibrio cholerae serotype O1 (strain ATCC 39315 / El Tor Inaba N16961): gltX (P0C6Q1)
- Vibrio cholerae serotype O1 (strain ATCC 39541 / Classical Ogawa 395 / O395): gltX (A5F649)
- Vibrio parahaemolyticus serotype O3:K6 (strain RIMD 2210633): gltX (Q87RL6)
- Vibrio vulnificus (strain CMCP6): gltX (Q8DFH5)
- Vibrio vulnificus (strain YJ016): gltX (Q7MMW8)
- Wigglesworthia glossinidia brevipalpis: gltX (Q8D375)
- Wolbachia pipientis subsp. Culex pipiens (strain wPip): gltX1 (B3CNK5), gltX2 (B3CLF5)
- Wolbachia pipientis wMel: gltX1 (Q73HV5), gltX2 (Q73H00)
- Wolbachia sp. subsp. Brugia malayi (strain TRS): gltX1 (Q5GSJ1), gltX2 (Q5GSI3)
- Wolinella succinogenes (strain ATCC 29543 / DSM 1740 / CCUG 13145 / JCM 31913 / LMG 7466 / NCTC 11488 / FDC 602W) (Vibrio succinogenes): gltX1 (Q7M7L9), gltX2 (Q7MAG3)
- Xanthobacter versatilis: gltX1 (A7INJ6), gltX2 (A7IPJ5)
- Xanthomonas campestris pv. campestris (strain 8004): gltX (Q4UWS6)
- Xanthomonas campestris pv. campestris (strain ATCC 33913 / DSM 3586 / NCPPB 528 / LMG 568 / P 25): gltX (Q8P7C5)
- Xanthomonas campestris pv. campestris (strain B100): gltX (B0RQU0)
- Xanthomonas citri pv. citri (strain 306): gltX (Q8PIP8)
- Xanthomonas euvesicatoria pv. vesicatoria (strain 85-10) (Xanthomonas campestris pv. vesicatoria): gltX (Q3BR75)
- Xanthomonas oryzae pv. oryzae (strain KACC10331 / KXO85): gltX (Q5H2R3)
- Xanthomonas oryzae pv. oryzae (strain MAFF 311018): gltX (Q2P5M8)
- Xanthomonas oryzae pv. oryzae (strain PXO99A): gltX (B2SSC6)
- Xenopus tropicalis (Western clawed frog) (Silurana tropicalis): ears2 (Q66JG3)
- Xylella fastidiosa (strain 9a5c): gltX (Q9PF56)
- Xylella fastidiosa (strain M12): gltX (B0U4X9)
- Xylella fastidiosa (strain M23): gltX (B2I994)
- Xylella fastidiosa (strain Temecula1 / ATCC 700964): gltX (Q87AH7)
- Yersinia enterocolitica serotype O:8 / biotype 1B (strain NCTC 13174 / 8081): gltX (A1JLB3)
- Yersinia pestis: gltX (Q8ZCK0)
- Yersinia pestis (strain Pestoides F): gltX (A4TMF9)
- Yersinia pestis bv. Antiqua (strain Angola): gltX (A9QZG6)
- Yersinia pestis bv. Antiqua (strain Antiqua): gltX (Q1C5Y4)
- Yersinia pestis bv. Antiqua (strain Nepal516): gltX (Q1CJV2)
- Yersinia pseudotuberculosis serotype I (strain IP32953): gltX (Q668N0)
- Yersinia pseudotuberculosis serotype IB (strain PB1/+): gltX (B2K913)
- Yersinia pseudotuberculosis serotype O:1b (strain IP 31758): gltX (A7FGC6)
- Yersinia pseudotuberculosis serotype O:3 (strain YPIII): gltX (B1JFZ4)
- Zymomonas mobilis subsp. mobilis (strain ATCC 31821 / ZM4 / CP4): gltX1 (Q5NP36), gltX2 (Q5NL22)
